Cyb5r2 (MGI:MGI:2444415)
GO-CAM causal activity model. Organism: Mus musculus.

Other statements:
- Cyb5r2 (located in mitochondrion) [high throughput direct assay: PMID 18614015]